Reaction: 4 GDP + 4 H(+) + alpha-D-Man-(1->3)-alpha-D-Man-(1->3)-alpha-D-Man-(1->2)-alpha-D-Man-(1->3)-alpha-D-Man-(1->3)-alpha-D-Man-(1->3)-alpha-Man-(1->3)-alpha-D-GlcNAc-PP-Und = 4 GDP-alpha-D-mannose + alpha-D-mannosyl-(1->3)-alpha-D-mannosyl-(1->3)-alpha-D-mannosyl-(1->3)-N-acetyl-alpha-D-glucosaminyl-di-trans,octa-cis-undecaprenyl diphosphate
Mass and charge balanced.
Compounds:
- GDP (MNXM1103285; chebi:58189), C10H12N5O11P2, charge -3, SMILES NC1=NC2=C(N=CN2[C@@H]2O[C@H](COP(=O)([O-])OP(=O)([O-])[O-])[C@@H](O)[C@H]2O)C(=O)N1
- H(+) (MNXM1; mnx:PROTON), H, charge 1, SMILES [H+]
- alpha-D-Man-(1->3)-alpha-D-Man-(1->3)-alpha-D-Man-(1->2)-alpha-D-Man-(1->3)-alpha-D-Man-(1->3)-alpha-D-Man-(1->3)-alpha-Man-(1->3)-alpha-D-GlcNAc-PP-Und (MNXM818498; metacycM:CPD-20070), C105H173NO47P2, charge -2, SMILES CC(=O)N[C@H]1[C@@H](OP(=O)([O-])OP(=O)([O-])OC/C=C(/C)CC/C=C(/C)CC/C=C(/C)CC/C=C(/C)CC/C=C(/C)CC/C=C(/C)CC/C=C(/C)CC/C=C(/C)CC/C=C(\C)CC/C=C(\C)CCC=C(C)C)O[C@H](CO)[C@@H](O)[C@@H]1O[C@H]1O[C@H](CO)[C@@H](O)[C@H](O[C@H]2O[C@H](CO)[C@@H](O)[C@H](O[C@H]3O[C@H](CO)[C@@H](O)[C@H](O)[C@@H]3O[C@H]3O[C@H](CO)[C@@H](O)[C@H](O)[C@@H]3O[C@H]3O[C@H](CO)[C@@H](O)[C@H](O[C@H]4O[C@H](CO)[C@@H](O)[C@H](O[C@H]5O[C@H](CO)[C@@H](O)[C@H](O)[C@@H]5O)[C@@H]4O)[C@@H]3O)[C@@H]2O)[C@@H]1O
- GDP-alpha-D-mannose (MNXM1104188; chebi:57527), C16H23N5O16P2, charge -2, SMILES NC1=NC2=C(N=CN2[C@@H]2O[C@H](COP(=O)([O-])OP(=O)([O-])O[C@H]3O[C@H](CO)[C@@H](O)[C@H](O)[C@@H]3O)[C@@H](O)[C@H]2O)C(=O)N1
- alpha-D-mannosyl-(1->3)-alpha-D-mannosyl-(1->3)-alpha-D-mannosyl-(1->3)-N-acetyl-alpha-D-glucosaminyl-di-trans,octa-cis-undecaprenyl diphosphate (MNXM1372164; chebi:137169), C81H133NO27P2, charge -2, SMILES CC(=O)N[C@H]1[C@@H](OP(=O)([O-])OP(=O)([O-])OC/C=C(/C)CC/C=C(/C)CC/C=C(/C)CC/C=C(/C)CC/C=C(/C)CC/C=C(/C)CC/C=C(/C)CC/C=C(/C)CC/C=C(\C)CC/C=C(\C)CCC=C(C)C)O[C@H](CO)[C@@H](O)[C@@H]1O[C@H]1O[C@H](CO)[C@@H](O)[C@H](O[C@H]2O[C@H](CO)[C@@H](O)[C@H](O[C@H]3O[C@H](CO)[C@@H](O)[C@H](O)[C@@H]3O)[C@@H]2O)[C@@H]1O

The same reaction in each source database:
- MetaCyc: 4 GDP-alpha-D-mannose + alpha-D-Man-(1->3)-alpha-D-Man-(1->3)-alpha-D-Man-(1->3)-alpha-D-GlcNAc-PP-Und => alpha-D-Man-(1->3)-alpha-D-Man-(1->3)-alpha-D-Man-(1->2)-alpha-D-Man-(1->3)-alpha-D-Man-(1->3)-alpha-D-Man-(1->3)-alpha-Man-(1->3)-alpha-D-GlcNAc-PP-Und + 4 GDP + 4 H+
- ModelSEED: 4 GDP-mannose + Man3-GlcNAc-PP-undecaprenol = 4 GDP + alpha-D-Man-(1->3)-alpha-D-Man-(1->3)-alpha-D-Man-(1->2)-alpha-D-Man-(1->2)-alpha-D-Man-(1->3)-alpha-D-Man-(1->3)-alpha-Man-(1->3)-alpha-D-GlcNAc-diphospho-ditrans,octacis-undecaprenol

Names: polymannosyl GlcNAc-diphospho-ditrans,octacis-undecaprenol 2,3-alpha-mannosylpolymerase
EC numbers: 2.4.1.371 (polymannosyl GlcNAc-diphospho-ditrans,octacis-undecaprenol 2,3-alpha-mannosylpolymerase)
Source identifiers: MetaCyc RXN-18774, ModelSEED rxn47878
MetaNetX MNXR164074
